Curated chemical-gene interactions, Comparative Toxicogenomics Database
Organism: Homo sapiens

The compound results in increased expression of protein:
- BAX, CCND1, CDH1, TP53 (PMID 35580997)

The compound results in decreased expression of protein:
- BCL2, BIRC5, SQSTM1 (PMID 35580997)

The compound results in decreased phosphorylation of protein:
- PRKAA1, PRKAA2 (PMID 23691032)

The compound results in increased phosphorylation of protein:
- PPARA (PMID 23691032)

Effects on cell and tissue processes:
- [the compound results in increased apoptotic process] which results in increased apoptotic body, in Liver, Cell Line, Tumor (PMID 35580997)
- [the compound results in increased apoptotic process] which results in increased apoptotic body, in HeLa Cells (PMID 35580997)
- the compound results in increased apoptotic process, in Liver, Cell Line, Tumor (PMID 35580997)
- the compound results in increased apoptotic process, in HeLa Cells (PMID 35580997)
- the compound results in decreased cell chemotaxis, in Liver, Cell Line, Tumor (PMID 35580997)
- the compound results in decreased cell chemotaxis, in HeLa Cells (PMID 35580997)
- the compound results in decreased cell population proliferation, in HeLa Cells (PMID 35580997)
- the compound results in decreased cell population proliferation, in Liver, Cell Line, Tumor (PMID 35580997)
- the compound results in decreased cellular metabolic process, in HeLa Cells (PMID 35580997)
- the compound results in decreased cellular metabolic process, in Hep G2 Cells (PMID 35580997)
- the compound results in decreased cellular metabolic process, in Liver, Cell Line, Tumor (PMID 35580997)
- the compound results in decreased cellular metabolic process, in Breast, Cell Line, Tumor (PMID 35580997)
- [the compound affects mitotic cell cycle process] which results in increased G0 to G1 transition, in Liver, Cell Line, Tumor (PMID 35580997)
- [the compound affects mitotic cell cycle process] which results in increased G0 to G1 transition, in HeLa Cells (PMID 35580997)
- [the compound affects mitotic cell cycle process] which results in decreased G2/M transition of mitotic cell cycle, in Liver, Cell Line, Tumor (PMID 35580997)
- [the compound affects mitotic cell cycle process] which results in decreased G2/M transition of mitotic cell cycle, in HeLa Cells (PMID 35580997)
- the compound affects mitotic cell cycle process, in Liver, Cell Line, Tumor (PMID 35580997)
- the compound affects mitotic cell cycle process, in HeLa Cells (PMID 35580997)
- [the compound affects mitotic cell cycle process] which results in decreased mitotic S phase, in Liver, Cell Line, Tumor (PMID 35580997)
- [the compound affects mitotic cell cycle process] which results in decreased mitotic S phase, in HeLa Cells (PMID 35580997)
- the compound results in increased protein lipidation, in HeLa Cells (PMID 35580997)
- the compound results in increased protein lipidation, in Liver, Cell Line, Tumor (PMID 35580997)
- the compound affects regulation of mitochondrial membrane potential, in Liver, Cell Line, Tumor, Mitochondria (PMID 35580997)
- the compound affects regulation of mitochondrial membrane potential, in HeLa Cells, Mitochondria (PMID 35580997)
- the compound results in decreased wound healing, spreading of cells, in HeLa Cells (PMID 35580997)
- the compound results in decreased wound healing, spreading of cells, in Liver, Cell Line, Tumor (PMID 35580997)

Compound: syringin (MeSH C028305)
